Rnu6 (MGI:MGI:97989)
Organism: Mus musculus
Type: Gene Ontology causal activity model

Annotated activities:
- Rnu6 has no recorded molecular function [no data found: GO_REF:0000015]
- Rnu6 has no recorded biological process [no data found: GO_REF:0000015]
Other statements:
- Rnu6 (located in nuclear speck) [direct assay: PMID 25145264]